(2R)-3-sulfolactate dehydrogenase (NADP+)
EC 1.1.1.338
Class: Oxidoreductases > Acting on the CH-OH group of donors > With NAD+ or NADP+ as acceptor
Systematic name: (2R)-3-sulfolactate:NADP+ oxidoreductase
Also called: (R)-sulfolactate:NADP+ oxidoreductase; L-sulfolactate dehydrogenase; (R)-sulfolactate dehydrogenase; ComC

## Reaction
* (2R)-3-sulfolactate + NADP+ = 3-sulfopyruvate + NADPH + H+

## Reactions in KEGG
* (2R)-3-Sulfolactate + NADP+ <=> 3-Sulfopyruvate + NADPH + H+ (R07137)

## Substrates
* (2R)-3-sulfolactate; NADP+

## Products
* 3-sulfopyruvate; NADPH; H+

## Pathways
* Cysteine and methionine metabolism (map00270)
* Metabolic pathways (map01100)

## Comment
* The enzyme from the bacterium Chromohalobacter salexigens can only utilize NADP+. It functions both biosynthetically in coenzyme M biosynthesis and degradatively, in the degradation of sulfolactate. It can not use (S)-malate and (S)-lactate.

## Orthologs
* (2R)-3-sulfolactate dehydrogenase (NADP+) (comC, K16844)

## History
* EC 1.1.1.338 created 2012

## References
* Denger K and Cook AM. Racemase activity effected by two dehydrogenases in sulfolactate degradation by Chromohalobacter salexigens: purification of (S)-sulfolactate dehydrogenase. Microbiology 156:967-74 (2010) PMID:20007648
